Reaction: acetyl-CoA + H(+) + 2-oxopentanoate + H2O = 2-Propylmalate + CoA
Mass and charge balanced.
Compounds:
- acetyl-CoA (MNXM1104266; chebi:57288), C23H34N7O17P3S, charge -4, SMILES CC(=O)SCCNC(=O)CCNC(=O)[C@H](O)C(C)(C)COP(=O)([O-])OP(=O)([O-])OC[C@H]1O[C@@H](N2C=NC3=C2N=CN=C3N)[C@H](O)[C@@H]1OP(=O)([O-])[O-]
- H(+) (MNXM1; mnx:PROTON), H, charge 1, SMILES [H+]
- 2-oxopentanoate (MNXM4302; chebi:28644), C5H7O3, charge -1, SMILES CCCC(=O)C(=O)[O-]
- H2O (WATER; mnx:WATER), H2O, charge 0, SMILES [H]O[H]
- 2-Propylmalate (MNXM1371536; keggC:C05994), C7H12O5, charge 0, SMILES CCC[C@](O)(CC(=O)O)C(=O)O
- CoA (MNXM727276; chebi:57287), C21H32N7O16P3S, charge -4, SMILES CC(C)(COP(=O)([O-])OP(=O)([O-])OC[C@H]1O[C@@H](N2C=NC3=C2N=CN=C3N)[C@H](O)[C@@H]1OP(=O)([O-])[O-])[C@@H](O)C(=O)NCCC(=O)NCCS

The same reaction in each source database:
- KEGG: 2-Propylmalate + CoA <=> 2-Oxopentanoic acid + Acetyl-CoA + H2O
- SABIO-RK: H2O + Acetyl-CoA + 2-Oxopentanoate = Coenzyme A + 2-Propylmalate
- ModelSEED: H2O + Acetyl-CoA + 2-Oxovalerate = CoA + H+ + 2-Propylmalate

Names: R05063; 2-isopropylmalate synthase
EC numbers: 2.3.3.13 (2-isopropylmalate synthase); 4.1.3.-
Source identifiers: KEGG R05063, SABIO-RK 9669, ModelSEED rxn03432
MetaNetX MNXR149104
